Organism: Salmonella paratyphi A (strain AKU_12601)

Member: Cytochrome c-552, gene nrfA (SSPA3801), UniProt B5BJZ8, EC 1.7.2.2
  6 Fe(III)-[cytochrome c] + NH4(+) + 2 H2O = 6 Fe(II)-[cytochrome c] + nitrite + 8 H(+) [RHEA:13089]
  Cofactors: Ca(2+), heme c
  Location: Periplasm
  Function: Catalyzes the reduction of nitrite to ammonia, consuming six electrons in the process.
  Evidence for the pathway: by sequence model

Pathway: nitrate reduction (assimilation) (nitrogen metabolism) in Salmonella paratyphi A (strain AKU_12601).
